Curated chemical-gene interactions, Comparative Toxicogenomics Database
Organism: Homo sapiens

Interactions in context:
- the compound binds to and results in increased activity of ESR1 protein (PMID 27633901)
- the compound binds to and results in increased activity of ESR2 protein (PMID 27633901)
- the compound binds to and results in increased activity of PPARG protein (PMID 27633901)
- the compound binds to and results in increased activity of THRB protein (PMID 27633901)

Compound: 2,6-diisopropylnaphthalene (MeSH C018520)
